COX4I1 (Homo sapiens): relations recorded in Recon X
These relations were computed from reaction records, so a cited paper may support only one of the underlying steps.

COX4I1 catalyses a step that follows the step catalysed by ALDH1B1 [PMID 10453733, 10869362, 11047755, 12241082]; ALDH2 [PMID 10453733, 10869362, 11047755, 12241082]; ALDH3A2 [PMID 10453733, 10869362, 11047755, 12241082]; ALDH7A1 [PMID 10453733, 10869362, 11047755, 12241082]; ALDH9A1 [PMID 10453733, 10869362, 11047755, 12241082]; CYB5D1 [PMID 10869362, 12241082, 18831974]; SUOX [PMID 10869362, 12241082, 14729666]; VNN1 [PMID 10453733, 10869362, 11047755, 12241082]; VNN2 [PMID 10453733, 10869362, 11047755, 12241082]; VNN3P [PMID 10453733, 10869362, 11047755, 12241082].
COX4I1 catalyses a step that precedes the step catalysed by ALDH1B1 [PMID 10453733, 10869362, 11047755, 12241082]; ALDH2 [PMID 10453733, 10869362, 11047755, 12241082]; ALDH3A2 [PMID 10453733, 10869362, 11047755, 12241082]; ALDH7A1 [PMID 10453733, 10869362, 11047755, 12241082]; ALDH9A1 [PMID 10453733, 10869362, 11047755, 12241082]; CYB5D1 [PMID 10869362, 12241082, 18831974]; SOD2 [PMID 9376114, 10869362, 12241082, 12649272]; SUOX [PMID 10869362, 12241082, 14729666]; VNN1 [PMID 10453733, 10869362, 11047755, 12241082]; VNN2 [PMID 10453733, 10869362, 11047755, 12241082]; VNN3P [PMID 10453733, 10869362, 11047755, 12241082].
COX4I1 controls consumption of ferrocytochrome c [PMID 10869362, 12241082].
COX4I1 controls production of ferricytochrome c [PMID 10869362, 12241082]; superoxide [PMID 10869362, 12241082].
COX4I1 is in a complex with COX4I2; COX5A [PMID 14681455, 23260140, 30030361, 30030519]; COX5B [PMID 14681455, 30030361, 30030519]; COX6A1 [PMID 14681455, 30030361, 30030519]; COX6A2; COX6B1 [PMID 14681455, 30030361, 30030519]; COX6B2; COX6C [PMID 14681455, 23260140, 30030361, 30030519]; COX7A1; COX7A2 [PMID 14681455, 30030361, 30030519]; COX7A2L; COX7B [PMID 14681455, 30030361, 30030519]; COX7B2; COX7C [PMID 14681455, 30030361, 30030519]; COX8A [PMID 14681455, 30030361, 30030519]; COX8C.